N-acetylneuraminate degradation in Streptococcus agalactiae serotype III (strain NEM316)

Class: Amino-sugar metabolism

Sub-pathway: D-fructose 6-phosphate from N-acetylneuraminate
Step 3 of 5: N-acetylmannosamine-6-phosphate 2-epimerase, gene nanE (gbs0032), UniProt P65518, EC 5.1.3.9
  an N-acyl-D-mannosamine 6-phosphate => an N-acyl-D-glucosamine 6-phosphate [RHEA:23932]
  aldehydo-N-acetyl-D-mannosamine 6-phosphate => N-acetyl-D-glucosamine 6-phosphate [RHEA:25257]
  Function: Epimerase involved in the degradation of sialic acid. Converts N-acetylmannosamine-6-phosphate (ManNAc-6-P) to N-acetylglucosamine-6-phosphate (GlcNAc-6-P).
  Evidence for the pathway: by sequence model
Step 5 of 5: Glucosamine-6-phosphate deaminase, gene nagB (gbs0819), UniProt P65514, EC 3.5.99.6
  alpha-D-glucosamine 6-phosphate + H2O = beta-D-fructose 6-phosphate + NH4(+) [RHEA:12172]
  Evidence for the pathway: by sequence model
